Propofol
Homo sapiens, Comparative Toxicogenomics Database, MeSH D015742

Propofol results in decreased expression of mRNA:
- ABCA15P, ADAMTS9-AS2, ADD3-AS1, AGPAT4-IT1, ALDH1L1-AS1, ANKRD44-IT1, ATP6V0E2-AS1, B3GALT5-AS1, BANCR, BBOX1-AS1, C10orf143, CA5A, CASC9, CCDC13-AS1, CCDC26, CEBPA-DT, CPB2-AS1, CYP17A1-AS1, CYP4F26P, CYP4F35P, CYP4F59P, DAPK1-IT1, DBH-AS1, DHRS4-AS1, DICER1-AS1, DIO3OS, DPH6-DT, DSCAM-IT1, ENO1-AS1, EPHA5-AS1, ESRG, FAM167A-AS1, FAM181A-AS1, FAM182A, FAM201A, FAM74A4, FAM74A6, SACK1A-AS1, FAM95B1, FAM95C, FAM99A, FAM99B, FENDRR, FGF14-AS2, FOXD3-AS1, GNAI2, GNG12-AS1, GRTP1-AS1, H19, HAND2-AS1, HAO2-IT1, HHIP-AS1, HM13-AS1, HS1BP3-IT1, HTR2A-AS1, IFNG-AS1, IGSF9B, IL21R-AS1, ISM1-AS1, ITPKB-IT1, KCNC4-DT, KCND3-IT1, KCNQ1-AS1, LAMA5-AS1, LIFR-AS1, LINC00092, LINC00102, LINC00113, LINC00161, LINC00205, LINC00261, LINC00299, LINC00310, LINC00402, LINC00473, LINC00487, LINC00596, LINC00612, LINC00659, LINC00683, LINC00693, LINC00844, LINC00861, LINC00886, LINC00924, LINC00977, LINC00987, LINC01014, LINC01018, LINC01126, LINC01132, LINC01133, LINC01140, LINC01142, LINC01152, LINC01166, LINC01213, LINC01229, LINC01237, LINC01354, LINC01361, LINC01431, LINC01474, LINC01508, LINC01539, LINC01550, LINC01571, LINC01574, LINC01586, LINC02145, LINC02901, LINC03156, LNCNEF, LPP-AS2, LRCOL1, LRRC3-DT, MAPK8IP3-AS1, MAST4-IT1, MEF2C-AS1, MIR100HG, MIR210HG, MIR29B2CHG, MIR99AHG, MKLN1-AS, MLIP-IT1, MMP24OS, MYCNOS, NCRNA00250, NFE4, NFIA-AS1, NR2F2-AS1, OGFR-AS1, OR2A1-AS1, PABPC5-AS1, PAX8-AS1, PAXBP1-AS1, PCA3, PGM5-AS1, PGM5P2, PGM5P3-AS1, PGM5P4-AS1, PKD1L3, PKN2-AS1, PPP2R2B-IT1, PRANCR, PRDM16-DT, PRKAG2-AS1, PRKCQ-AS1, PRKX-AS1, PROSER2-AS1 (PMID 35238236)
- PROX1-AS1, PTCSC3, PWRN1, PWRN3, RAB11B-AS1, RAMP2-AS1, RASGRF2-AS1, RNU12, RNU6ATAC35P, RPL34-DT, SAA2-SAA4, SEMA3B-AS1, SEPTIN4-AS1, SEPTIN7-DT, SLC26A4-AS1, SLC38A3, SMAD9-IT1, SMIM2-AS1, SNHG18, SNX29P2, SOCS2-AS1, SOX2-OT, SRD5A2, SRGAP3-AS4, ST6GAL2-IT1, ST7-AS1, STARD13-AS, STARD13-IT1, STARD4-AS1, TAPT1-AS1, TCF7L1-IT1, TMC3-AS1, TNKS2-DT, TPRG1-AS1, TRERNA1, TRHDE-AS1, TSPAN9-IT1, TTLL7-IT1, USP3-AS1, VLDLR-AS1, WWC2-AS2, ZNF790-AS1, ZRANB2-DT (PMID 35238236)
- IL1B, MMP2, PNN, RORB, SET, SMAD2 (PMID 35953652)

Propofol results in increased expression of mRNA:
- BICDL3P, BLACAT1, BPESC1, C10orf67, C1QTNF1-AS1, CDKN2B-AS1, COMETT, CRNDE, CTC-338M12.4, CYP1B1-AS1, CYP4A22-AS1, CYTOR, DDX11-AS1, DGCR5, DLEU2, DLG5-AS1, DLX6-AS1, DOCK9-DT, DUXAP8, EGOT, ENTPD1-AS1, FALEC, FAM230A, FAM230B, FAM230C, SACK1C-AS1, FBXL19-AS1, FLVCR1-DT, FOXD2-AS1, GAPLINC, GAS5, GCNT4, GRASLND, GRM5-AS1, GSEC, HAGLR, HAGLROS, HLA-DQB1-AS1, IGF2BP2-AS1, KCNJ2-AS1, KCNMB2-AS1, LINC00165, LINC00313, LINC00355, LINC00397, LINC00475, LINC00491, LINC00511, LINC00626, LINC00664, LINC00665, LINC00887, LINC00891, LINC00929, LINC00973, LINC00996, LINC01010, LINC01208, LINC01281, LINC01315, LINC01350, LINC01483, LITATS1, LRP4-AS1, LUCAT1, MAGI2-AS1, MGAT3-AS1, MILIP, MIR181A2HG, MIR222HG, MIR4435-2HG, MIR646HG, MIR924HG, MKX-AS1, MYRF-AS1, NEAT1, NPSR1-AS1, NR2F1-AS1, NRAD1, OBI1-AS1, P4HA2-AS1, PLA2G2C, PLAC4, PLCB1-IT1, PURPL, RAPGEF4-AS1, RARA-AS1, RUNDC3A-AS1, SCEL-AS1, SFTA1P, SLC67A1-AS, SNHG1, SNHG17, SNHG20, SNHG6, SNHG7, TCERG1L-AS1, TDRG1, TEX26-AS1, TINCR, TM4SF1-AS1, TMC6, TMCC1-DT, TMEM92-AS1, TMPO-AS1, TRPC7-AS1, TYMSOS, UHRF1, UNC5B-AS1, VAC14-AS1, WDR86-AS1, XIST, ZFPM2-AS1, ZMIZ1-AS1, ZNF718, ZNF883 (PMID 35238236)
- CD68, EPHB2, EWSR1, FN1, GNRH1, HPSE, HTATIP2, IGF1, IL18, MET, MGAT5, MMP7, RPSA, SRC, TIMP2 (PMID 35953652)
- FOXO1, LINC01133 (PMID 38146619)

Propofol results in decreased expression of protein:
- CXCL12, CXCR4, GLUD1, HIF1A, MKI67, MPC1, SLC2A1 (PMID 36207479)
- BCL2, CCNB1, CDK1 (PMID 28804952)
- SIRT1, SQSTM1 (PMID 39441175)
- IL6 (PMID 17032661)
- PCNA (PMID 35238236)

Propofol results in increased expression of protein:
- BAX, CCND1, TP53 (PMID 28804952)
- BECN1 (PMID 39441175)
- CAT (PMID 16938161)
- FOXO1 (PMID 38146619)
- IL10 (PMID 17032661)
- PTEN (PMID 35238236)
- SERPINF1 (PMID 36207479)
- TIMP2 (PMID 35953652)

Propofol results in decreased activity of protein:
- CA1, CA2 (PMID 19231207)
- UGT1A8, UGT1A9 (PMID 15378558)
- CAT (PMID 28804952)

Propofol results in decreased phosphorylation of protein:
- AKT1, MTOR (PMID 35238236)
- MAPK1, MAPK3 (PMID 36207479)

Propofol analog results in decreased activity of protein:
- CA1, CA2 (PMID 19231207)

Propofol results in increased cleavage of protein:
- CASP3, CASP9 (PMID 28804952)

Propofol affects the expression of mRNA:
- CCDC196, TPTEP1 (PMID 35238236)

Propofol results in decreased secretion of protein:
- IL2RA (PMID 16119599)

Propofol results in increased expression of:
- MIR138 (PMID 39441175)

Propofol results in increased secretion of protein:
- PRL (PMID 18482853)

Interactions in context:
- CASC9 protein inhibits the reaction [Propofol results in decreased phosphorylation of AKT1 protein] (PMID 35238236)
- [Propofol co-treated with Desflurane] results in increased expression of AVP protein (PMID 8017643)
- Acetylcysteine inhibits the reaction [Propofol results in increased expression of BAX protein] (PMID 28804952)
- [NUFIP1 affects the susceptibility to Propofol] which affects the expression of BAX protein (PMID 38599287)
- Acetylcysteine inhibits the reaction [Propofol results in decreased expression of BCL2 protein] (PMID 28804952)
- [NUFIP1 affects the susceptibility to Propofol] which affects the expression of BCL2 protein (PMID 38599287)
- MIR138 promotes the reaction [Propofol results in increased expression of BECN1 protein] (PMID 39441175)
- [Triglycerides co-treated with Propofol] results in increased expression of C3 protein modified form (PMID 15983144)
- CASC9 protein inhibits the reaction [Propofol results in decreased expression of PCNA protein] (PMID 35238236)
- CASC9 protein inhibits the reaction [Propofol results in decreased phosphorylation of MTOR protein] (PMID 35238236)
- CASC9 protein inhibits the reaction [Propofol results in increased expression of PTEN protein] (PMID 35238236)
- [NUFIP1 affects the susceptibility to Propofol] which affects the cleavage of CASP protein (PMID 38599287)
- Acetylcysteine inhibits the reaction [Propofol results in increased cleavage of CASP3 protein] (PMID 28804952)
- Acetylcysteine inhibits the reaction [Propofol results in increased cleavage of CASP9 protein] (PMID 28804952)
- Acetylcysteine inhibits the reaction [Propofol results in decreased activity of CAT protein] (PMID 28804952)
- Lipopolysaccharides inhibits the reaction [Propofol results in increased expression of CD68 mRNA] (PMID 35953652)
- Propofol affects the reaction [LINC01133 affects the expression of CDH1 protein] (PMID 38146619)
- Propofol inhibits the reaction [Lipopolysaccharides results in decreased expression of CDH11 mRNA] (PMID 35953652)
- Propofol affects the reaction [LINC01133 affects the expression of CDH2 protein] (PMID 38146619)
- [Propofol results in increased susceptibility to STA 9090] which results in decreased expression of CDK1 protein (PMID 24784839)
- CYP2B6 protein results in increased metabolism of Propofol (PMID 15769884)
- Propofol inhibits the reaction [EDN1 protein affects the transport of Calcium] (PMID 9138053)
- [Propofol results in increased susceptibility to STA 9090] which results in decreased expression of EGFR protein (PMID 24784839)
- FOXO1 protein affects the reaction [Propofol results in increased expression of LINC01133 mRNA] (PMID 38146619)
- delta-hexachlorocyclohexane inhibits the reaction [Propofol promotes the reaction [gamma-Aminobutyric Acid results in increased activity of [GABRA1 protein binds to GABRB3 protein binds to GABRG2 protein]]] (PMID 9316872)
- Propofol affects the reaction [Flunitrazepam binds to [GABRA1 protein binds to GABRB3 protein binds to GABRG2 protein]] (PMID 22029276)
- Propofol affects the reaction [Muscimol binds to [GABRA1 protein binds to GABRB3 protein binds to GABRG2 protein]] (PMID 22029276)
- [Propofol co-treated with Pentobarbital] promotes the reaction [gamma-Aminobutyric Acid results in increased activity of [GABRA1 protein binds to GABRB3 protein binds to GABRG2 protein]] (PMID 9316872)
- Propofol promotes the reaction [gamma-Aminobutyric Acid results in increased activity of [GABRA1 binds to GABRB1 binds to GABRE]] (PMID 10049148)
- Propofol promotes the reaction [gamma-Aminobutyric Acid results in increased activity of [GABRA1 binds to GABRB1 binds to GABRG2]] (PMID 10049148)
- Propofol promotes the reaction [gamma-Aminobutyric Acid results in increased activity of [GABRA1 protein binds to GABRB3 protein binds to GABRG2 protein]] (PMID 9316872)
- Propofol results in increased activity of [GABRA1 protein binds to GABRB1 binds to GABRG2 protein alternative form] (PMID 29038840)
- Propofol results in increased activity of [GABRA1 protein binds to GABRB2 binds to GABRG2 protein alternative form] (PMID 29038840)
- Propofol results in increased activity of [GABRA1 protein binds to GABRB3 binds to GABRG2 protein alternative form] (PMID 29038840)
- Propofol results in increased activity of [GABRA2 protein binds to GABRB2 binds to GABRG2 protein alternative form] (PMID 29038840)
- Propofol results in increased activity of [GABRA2 protein binds to GABRB3] (PMID 29038840)
- Propofol results in increased activity of [GABRA2 protein binds to GABRB3 binds to GABRG2 protein alternative form] (PMID 29038840)
- Propofol results in increased activity of [GABRA6 protein binds to GABRB2 binds to GABRG2 protein alternative form] (PMID 29038840)
- Propofol results in increased activity of [GABRA6 protein binds to GABRB3 binds to GABRG2 protein alternative form] (PMID 29038840)
- Lipopolysaccharides promotes the reaction [Propofol results in increased expression of GNRH1 mRNA] (PMID 35953652)
- Propofol inhibits the reaction [Lipopolysaccharides results in increased expression of HGF mRNA] (PMID 35953652)
- Lipopolysaccharides promotes the reaction [Propofol results in increased expression of HPSE mRNA] (PMID 35953652)
- Lipopolysaccharides promotes the reaction [Propofol results in increased expression of HTATIP2 mRNA] (PMID 35953652)
- Lipopolysaccharides promotes the reaction [Propofol results in increased expression of IL18 mRNA] (PMID 35953652)
- Propofol inhibits the reaction [Lipopolysaccharides results in increased expression of IL1B mRNA] (PMID 35953652)
- Lidocaine inhibits the reaction [[Propofol co-treated with Pharmaceutical Vehicles] results in increased expression of KNG1 protein modified form] (PMID 10655909)
- nafamostat inhibits the reaction [[Propofol co-treated with Pharmaceutical Vehicles] results in increased expression of KNG1 protein modified form] (PMID 10655909)
- [Propofol co-treated with Pharmaceutical Vehicles] results in increased expression of KNG1 protein modified form (PMID 10655909)
- [Triglycerides co-treated with Propofol] results in increased expression of KNG1 protein modified form (PMID 15983144)
- Propofol affects the reaction [LINC01133 affects the expression of MIR186 mRNA] (PMID 38146619)
- Propofol affects the reaction [LINC01133 affects the expression of VIM protein] (PMID 38146619)
- MIR138 promotes the reaction [Propofol results in increased lipidation of and results in increased localization of MAP1LC3B protein] (PMID 39441175)
- Propofol results in increased lipidation of and results in increased localization of MAP1LC3B protein (PMID 39441175)
- Lipopolysaccharides promotes the reaction [Propofol results in increased expression of MET mRNA] (PMID 35953652)
- Lipopolysaccharides promotes the reaction [Propofol results in increased expression of MGAT5 mRNA] (PMID 35953652)
- MIR138 promotes the reaction [Propofol results in decreased expression of SIRT1 protein] (PMID 39441175)
- MIR138 promotes the reaction [Propofol results in decreased expression of SQSTM1 protein] (PMID 39441175)
- Propofol inhibits the reaction [MIR186 results in decreased expression of NR3C2 protein] (PMID 38146619)
- Lipopolysaccharides inhibits the reaction [Propofol results in decreased expression of MMP2 mRNA] (PMID 35953652)
- Lipopolysaccharides promotes the reaction [Propofol results in increased expression of MMP7 mRNA] (PMID 35953652)
- NUFIP1 affects the susceptibility to Propofol (PMID 38599287)
- [Propofol results in increased susceptibility to STA 9090] which results in increased cleavage of PARP1 protein (PMID 24784839)
- Lipopolysaccharides inhibits the reaction [Propofol results in decreased expression of PNN mRNA] (PMID 35953652)
- [Propofol co-treated with Desflurane] results in increased expression of REN protein (PMID 8017643)
- Lipopolysaccharides inhibits the reaction [Propofol results in decreased expression of RORB mRNA] (PMID 35953652)
- Lipopolysaccharides promotes the reaction [Propofol results in increased expression of RPSA mRNA] (PMID 35953652)
- Lipopolysaccharides inhibits the reaction [Propofol results in decreased expression of SET mRNA] (PMID 35953652)
- Lipopolysaccharides inhibits the reaction [Propofol results in decreased expression of SMAD2 mRNA] (PMID 35953652)
- Lipopolysaccharides promotes the reaction [Propofol results in increased expression of TIMP2 mRNA] (PMID 35953652)
- Propofol promotes the reaction [UGT1A8 protein results in increased glucuronidation of Hymecromone] (PMID 15378558)
- licochalcone A inhibits the reaction [UGT1A9 protein results in increased glucuronidation of Propofol] (PMID 26875642)
- shikonin inhibits the reaction [UGT1A9 protein results in increased glucuronidation of Propofol] (PMID 31128210)
- UGT1A9 protein affects the metabolism of Propofol (PMID 15286053)
- UGT1A9 protein results in increased glucuronidation of Propofol (PMID 12756209, 14570768, 15769885)
- Warfarin affects the reaction [UGT1A9 protein results in increased glucuronidation of Propofol] (PMID 25393417)
- [Warfarin binds to and affects the activity of UGT1A9 protein] which affects the glucuronidation of Propofol (PMID 25393417)

Effects on cell and tissue processes:
- Propofol affects acetate metabolic process, in Ovary, Cell Line, Tumor (PMID 36207479)
- [Propofol affects acetate metabolic process] which results in increased abundance of Acetates, in Ovary, Cell Line, Tumor (PMID 36207479)
- Propofol affects acetone metabolic process, in Ovary, Cell Line, Tumor (PMID 36207479)
- [Propofol affects acetone metabolic process] which results in increased abundance of Acetone, in Ovary, Cell Line, Tumor (PMID 36207479)
- Propofol affects alanine metabolic process, in Ovary, Cell Line, Tumor (PMID 36207479)
- [Propofol affects alanine metabolic process] which results in increased abundance of Alanine, in Ovary, Cell Line, Tumor (PMID 36207479)
- Acetylcysteine inhibits the reaction [Propofol results in increased apoptotic process], in Brain, Cell Line, Tumor (PMID 28804952)
- benzyloxycarbonyl-valyl-alanyl-aspartic acid analog inhibits the reaction [Propofol results in increased apoptotic process], in Brain, Cell Line, Tumor (PMID 28804952)
- Propofol affects the reaction [NUFIP1 protein affects apoptotic process], in Neurons, Cell Line, Tumor (PMID 38599287)
- Propofol results in increased apoptotic process, in Brain, Cell Line, Tumor (PMID 28804952)
- Propofol affects arginine metabolic process, in Ovary, Cell Line, Tumor (PMID 36207479)
- [Propofol affects arginine metabolic process] which results in increased abundance of Arginine, in Ovary, Cell Line, Tumor (PMID 36207479)
- CASC9 protein inhibits the reaction [Propofol results in decreased cell chemotaxis], in Liver, Cell Line, Tumor (PMID 35238236)
- Propofol affects the reaction [LINC01133 affects cell chemotaxis], in Colon, Cell Line, Tumor (PMID 38146619)
- Propofol inhibits the reaction [MIR186 results in increased cell chemotaxis], in Colon, Cell Line, Tumor (PMID 38146619)
- Propofol results in decreased cell chemotaxis, in Liver, Cell Line, Tumor (PMID 35238236)
- Propofol results in decreased cell chemotaxis, in Ovary, Cell Line, Tumor (PMID 36207479)
- CASC9 protein inhibits the reaction [Propofol results in decreased cell population proliferation], in Liver, Cell Line, Tumor (PMID 35238236)
- Propofol affects the reaction [LINC01133 affects cell population proliferation], in Colon, Cell Line, Tumor (PMID 38146619)
- Propofol inhibits the reaction [MIR186 results in increased cell population proliferation], in Colon, Cell Line, Tumor (PMID 38146619)
- Propofol results in decreased cell population proliferation, in Liver, Cell Line, Tumor (PMID 35238236)
- Propofol results in decreased cell population proliferation, in Ovary, Cell Line, Tumor (PMID 36207479)
- [Propofol results in decreased cell population proliferation] which results in decreased expression of MKI67 protein, in Ovary, Cell Line, Tumor (PMID 36207479)
- CASC9 protein inhibits the reaction [Propofol results in decreased cellular metabolic process], in Liver, Cell Line, Tumor (PMID 35238236)
- Propofol affects the reaction [LINC01133 affects cellular metabolic process], in Colon, Cell Line, Tumor (PMID 38146619)
- Propofol inhibits the reaction [MIR186 results in increased cellular metabolic process], in Colon, Cell Line, Tumor (PMID 38146619)
- Propofol results in decreased cellular metabolic process, in Liver, Cell Line, Tumor (PMID 35238236)
- Propofol results in decreased cellular metabolic process, in Ovary, Cell Line, Tumor (PMID 36207479)
- Propofol affects ethanol metabolic process, in Ovary, Cell Line, Tumor (PMID 36207479)
- [Propofol affects ethanol metabolic process] which results in decreased abundance of Ethanol, in Ovary, Cell Line, Tumor (PMID 36207479)
- Propofol affects fatty acid metabolic process, in Ovary, Cell Line, Tumor (PMID 36207479)
- [Propofol affects fatty acid metabolic process] which results in increased abundance of Fatty Acids, in Ovary, Cell Line, Tumor (PMID 36207479)
- Propofol affects glucose metabolic process, in Ovary, Cell Line, Tumor (PMID 36207479)
- [Propofol affects glucose metabolic process] which results in increased abundance of Glucose, in Ovary, Cell Line, Tumor (PMID 36207479)
- Propofol affects glutamine metabolic process, in Ovary, Cell Line, Tumor (PMID 36207479)
- [Propofol affects glutamine metabolic process] which results in increased abundance of Glutamine, in Ovary, Cell Line, Tumor (PMID 36207479)
- Acetylcysteine inhibits the reaction [Propofol results in decreased glutathione peroxidase activity], in Brain, Cell Line, Tumor (PMID 28804952)
- Propofol results in decreased glutathione peroxidase activity, in Brain, Cell Line, Tumor (PMID 28804952)
- Propofol affects glycerol metabolic process, in Ovary, Cell Line, Tumor (PMID 36207479)
- [Propofol affects glycerol metabolic process] which results in increased abundance of Glycerol, in Ovary, Cell Line, Tumor (PMID 36207479)
- [Lipopolysaccharides co-treated with Propofol] results in decreased growth, in Caco-2 Cells (PMID 35953652)
- Acetylcysteine inhibits the reaction [Propofol results in increased hydrogen peroxide biosynthetic process], in Brain, Cell Line, Tumor (PMID 28804952)
- Propofol results in increased hydrogen peroxide biosynthetic process, in Brain, Cell Line, Tumor (PMID 28804952)
- Propofol affects isoleucine metabolic process, in Ovary, Cell Line, Tumor (PMID 36207479)
- [Propofol affects isoleucine metabolic process] which results in increased abundance of Isoleucine, in Ovary, Cell Line, Tumor (PMID 36207479)
- Propofol affects lactate metabolic process, in Ovary, Cell Line, Tumor (PMID 36207479)
- [Propofol affects lactate metabolic process] which results in increased abundance of Lactic Acid, in Ovary, Cell Line, Tumor (PMID 36207479)
- Propofol affects leucine metabolic process, in Ovary, Cell Line, Tumor (PMID 36207479)
- [Propofol affects leucine metabolic process] which results in increased abundance of Leucine, in Ovary, Cell Line, Tumor (PMID 36207479)
- Propofol results in decreased membrane lipid catabolic process, in Plasma (PMID 9135305)
- Propofol results in decreased membrane lipid catabolic process, in Lower Extremity (PMID 16938161)
- Propofol results in decreased membrane lipid catabolic process, in Coronary Sinus (PMID 17032661)
- Propofol results in increased negative regulation of mitotic cell cycle, in Brain, Cell Line, Tumor (PMID 28804952)
- Propofol results in increased negative regulation of transmission of nerve impulse, in Subthalamic Nucleus, Neurons (PMID 21701380)
- MIR138 promotes the reaction [Propofol results in increased positive regulation of apoptotic process], in Bone Marrow, Cell Line, Tumor (PMID 39441175)
- Propofol results in increased positive regulation of apoptotic process, in Bone Marrow, Cell Line, Tumor (PMID 39441175)
- SIRT1 protein inhibits the reaction [Propofol results in increased positive regulation of apoptotic process], in Bone Marrow, Cell Line, Tumor (PMID 39441175)
- MIR138 promotes the reaction [Propofol results in increased positive regulation of autophagy], in Bone Marrow, Cell Line, Tumor (PMID 39441175)
- Propofol results in increased positive regulation of autophagy, in Bone Marrow, Cell Line, Tumor (PMID 39441175)
- SIRT1 protein inhibits the reaction [Propofol results in increased positive regulation of autophagy], in Bone Marrow, Cell Line, Tumor (PMID 39441175)
- SIRT1 protein promotes the reaction [MIR138 promotes the reaction [Propofol results in increased positive regulation of autophagy]], in Bone Marrow, Cell Line, Tumor (PMID 39441175)
- Propofol affects propan-2-ol metabolic process, in Ovary, Cell Line, Tumor (PMID 36207479)
- [Propofol affects propan-2-ol metabolic process] which results in decreased abundance of 2-Propanol, in Ovary, Cell Line, Tumor (PMID 36207479)
- Propofol affects pyruvate metabolic process, in Ovary, Cell Line, Tumor (PMID 36207479)
- [Propofol affects pyruvate metabolic process] which results in increased abundance of Pyruvic Acid, in Ovary, Cell Line, Tumor (PMID 36207479)
- Propofol results in increased reactive oxygen species biosynthetic process, in Brain, Cell Line, Tumor (PMID 28804952)
- [Alfentanil co-treated with Propofol] results in decreased regulation of blood pressure, in Arteries (PMID 1683182)
- Propofol affects regulation of blood pressure, in Cardiovascular System (PMID 1308378)
- [Propofol co-treated with Desflurane] results in increased regulation of blood pressure, in Cardiovascular System (PMID 8017643)
- Propofol results in decreased regulation of blood pressure, in Arteries (PMID 8062564)
- Propofol results in decreased regulation of blood pressure, in Cardiovascular System (PMID 10472214, 2443045)
- [Atropine co-treated with Propofol] results in increased regulation of heart rate, in Cardiovascular System (PMID 16167790)
- Clonidine affects the reaction [[Atropine co-treated with Propofol] results in increased regulation of heart rate], in Cardiovascular System (PMID 16167790)
- [Ketamine co-treated with Propofol] results in increased regulation of heart rate, in Heart (PMID 12393110)
- [Nitrous Oxide co-treated with Propofol] affects regulation of heart rate, in Heart (PMID 17376251)
- Propofol affects regulation of heart rate, in Heart (PMID 1308378, 17376251)
- [Propofol co-treated with Desflurane] results in increased regulation of heart rate, in Heart (PMID 8017643)
- [Propofol co-treated with Fentanyl] results in decreased regulation of heart rate, in Heart (PMID 11758331)
- [Propofol co-treated with Nitrous Oxide] promotes the reaction [Isoproterenol results in increased regulation of heart rate], in Heart (PMID 12505938)
- Propofol results in decreased regulation of heart rate, in Heart (PMID 8062564, 8991468)
- Propofol results in increased regulation of heart rate, in Heart (PMID 19517660)
- Propofol affects regulation of membrane potential, in Coronary Vessels, Myocytes, Smooth Muscle, Cells, Cultured (PMID 15108981)
- Propofol results in decreased response to oxidative stress, in Lung (PMID 19097962)
- Propofol affects succinate metabolic process, in Ovary, Cell Line, Tumor (PMID 36207479)
- [Propofol affects succinate metabolic process] which results in increased abundance of Succinic Acid, in Ovary, Cell Line, Tumor (PMID 36207479)
- Acetylcysteine inhibits the reaction [Propofol results in increased superoxide anion generation], in Brain, Cell Line, Tumor (PMID 28804952)
- Propofol results in increased superoxide anion generation, in Brain, Cell Line, Tumor (PMID 28804952)
- Acetylcysteine inhibits the reaction [Propofol results in increased superoxide dismutase activity], in Brain, Cell Line, Tumor (PMID 28804952)
- Propofol results in increased superoxide dismutase activity, in Brain, Cell Line, Tumor (PMID 28804952)
- Propofol affects valine metabolic process, in Ovary, Cell Line, Tumor (PMID 36207479)
- [Propofol affects valine metabolic process] which results in increased abundance of Valine, in Ovary, Cell Line, Tumor (PMID 36207479)
- Propofol results in decreased vasoconstriction, in Skin (PMID 12243292, 7741292)
- Propofol results in decreased vasoconstriction, in Fingers, Skin (PMID 8053585)
- Propofol results in decreased vasoconstriction, in Forearm (PMID 9009941)
- [Remifentanil co-treated with Propofol] results in decreased vasoconstriction, in Cardiovascular System (PMID 10844832)
- Propofol results in increased vasodilation, in Forearm, Blood Vessels (PMID 11574360)
- CASC9 protein inhibits the reaction [Propofol results in decreased wound healing, spreading of cells], in Liver, Cell Line, Tumor (PMID 35238236)
- Propofol affects the reaction [LINC01133 affects wound healing, spreading of cells], in Colon, Cell Line, Tumor (PMID 38146619)
- Propofol inhibits the reaction [MIR186 results in increased wound healing, spreading of cells], in Colon, Cell Line, Tumor (PMID 38146619)
- Propofol results in decreased wound healing, spreading of cells, in Liver, Cell Line, Tumor (PMID 35238236)
- Propofol results in decreased wound healing, spreading of cells, in Ovary, Cell Line, Tumor (PMID 36207479)
